EC 1.14.19.5: acyl-CoA 11-(Z)-desaturase (BRENDA)
Synonyms: (Z)-11 myristoyl CoA desaturase, acyl-CoA DELTA11-desaturase, acyl-CoA desaturase, APTQ desaturase, bifunctional DELTA11-desaturase, bifunctional Z-DELTA11-desaturase, Cro-Z/E11, DELTA11 desaturase, DELTA11-(Z)-desaturase, DELTA11-desaturase, DELTA11-fatty-acid desaturase, DELTA11-myristoyl-CoA desaturase, DELTA11-palmitoyl-CoA-desaturase, DELTA11-palmitoyl-coenzyme A desaturase, desat1, desaturase, myristoly coenzyme A (E)-11, Dpu-DELTA11-APSQ, Dpu-DELTA11-LPAE, fatty acid DELTA11-desaturase, LATPG1, Lca-KPVQ, myristoyl-CoA 11-(Z) desaturase, OfuZ/E11 protein, OscZ/E11 protein, PDesat-TnDELTA11 Z protein, Sls//E11, sphingolipid long chain base delta 8 desaturase, TpDESN, Z/E11-desaturase
MetaCyc pathways: Spodoptera littoralis pheromone biosynthesis; bombykol biosynthesis

Protein in Spodoptera littoralis: studied in [Navarro 1997, Pinilla 1999, Rodriguez 1992, Abad 2003, Serra 2006a, Serra 2006b, Villorbina 2003]; Q6US81 [Rodriguez 2004]
Reaction and mechanism in Spodoptera littoralis: an acyl-CoA + 2 ferrocytochrome b5 + O2 + 2 H+ = an (11Z)-enoyl-CoA + 2 ferricytochrome b5 + 2 H2O (reaction involves a first slow, isotope-sensitive C11-H cleavage, with probable formation of an unstable intermediate, followed by a second fast C12-H bond removal) [Pinilla 1999]; an acyl-CoA + 2 ferrocytochrome b5 + O2 + 2 H+ = an (11Z)-enoyl-CoA + 2 ferricytochrome b5 + 2 H2O (a single enzyme may be responsible for the formation of both (Z)- and (E)-11-tetradecanoic acids. It is also possible that two mechanistically identical discrete enzymes are involved in each desaturation) [Pinilla 1999]; long-chain acyl-CoA + reduced acceptor + O2 = DELTA11-acyl-CoA + acceptor + 2 H2O (active site modeling) [Serra 2006a]
Natural substrates and products in Spodoptera littoralis: myristoyl-CoA + reduced acceptor + O2 -> (Z)-11-tetradecenoyl-CoA + acceptor + 2 H2O (enzyme is involved in the biosynthesis of Spodoptera littoralis sex pheromone) [Navarro 1997, Pinilla 1999]; the enzyme is involved in the biosynthesis of Spodoptera littoralis sex pheromone [Pinilla 1999]; myristoyl-CoA + reduced acceptor + O2 -> (Z)-11-tetradecenoyl-CoA + acceptor + 2 H2O (a single enzyme may be responsible for the formation of both (Z)- and (E)-11-tetradecanoic acids. It is also possible that two mechanistically identical discrete enzymes are involved in each desaturation) [Pinilla 1999]
Substrates and products in Spodoptera littoralis: myristoyl-CoA + reduced acceptor + O2 -> (Z)-11-tetradecenoyl-CoA + acceptor + 2 H2O [Navarro 1997]; tridecanoyl-CoA + reduced acceptor + O2 -> (Z)-tridec-11-enoyl-CoA + (E)-tridec-11-enoyl-CoA + acceptor + 2 H2O (reaction involves a first slow, isotpe-sensitive C11-H bond cleavage, with probable formation of an unstable intermediate, followed by a second fast C12-H bond removal) [Pinilla 1999]; myristic acid + NADH + ? -> tetradec-11-enoic acid + NAD+ + ? (50% of the activity with palmitic acid) [Rodriguez 1992]; palmitic acid + NADH + ? -> (Z)-hexadec-11-enoic acid + NAD+ + ? [Rodriguez 1992]; palmitoyl-CoA + NADH + ? -> (Z)-hexadec-11-enoyl-CoA + NAD+ + ? [Rodriguez 1992]; stearic acid + NADH + ? -> oleic acid + NAD+ + ? (18% of the activity with palmitic acid) [Rodriguez 1992]; the recombinant enzyme expressed in yeast produces a mixture of E11-14:fatty acid, Z11-14:fatty acid, Z11-16:fatty acid and Z-11-18:fatty acid [Rodriguez 2004]; myristic acid + reduced acceptor + O2 -> (Z)-tetradec-11-enoic acid + (E)-tetradec-11-enoic acid + acceptor + H2O [Rodriguez 2004]; palmitic acid + reduced acceptor + O2 -> (Z)-hexadec-11-enoic acid + acceptor + 2 H2O [Rodriguez 2004]; tetradecanoic acid + O2 + AH2 -> (11E)-tetradec-11-enoic acid + A + H2O [Abad 2003]; (Z)-11-tetradecenoyl-CoA + reduced acceptor + O2 -> (E,E)-10,12-tetradecadienoyl-CoA + acceptor + H2O ((E,E)-10,12-tetradecadienoic acid is produced from (Z)-11-tetradecenoic acid by desaturation and concomitant migration of the precursor double bond) [Serra 2006a]; substrate specificity, the enzyme catalyzes the formation of methylenecyclopropanes by enzymatic desaturation of 11-cyclopropylundecanoic acid and its disubstituted cis-and trans-derivatives 11-(cis-2-methylcyclopropyl)undecanoic acid, 11-(cis-2-ethylcyclopropyl)undecanoic acid, 11-(cis-2-propylcyclopropyl)undecanoic acid, 11-(trans-2-methylcyclopropyl)undecanoic acid, 11-(trans-2-ethylcyclopropyl)undecanoic acid, and 11-(trans-2-propylcyclopropyl)undecanoic acid, detailed overview [Villorbina 2003]
Cofactors in Spodoptera littoralis: NADH (NADPH is a less effective elctron donor. Highest activity with 1 mM of electron donors, reduced activity below) [Rodriguez 1992]
Inhibitors (-) in Spodoptera littoralis: KCN (83% inhibition by 1 mM, 95% inhibition by 5 mM) [Rodriguez 1992]; NaN3 (92% inhibition b) [Rodriguez 1992]; 11-fluorotetradecanoic acid (50% inhibition at 1:1 substrate/inhibitor ratio) [Abad 2003]
Localisation in Spodoptera littoralis: membrane (bound to) [Pinilla 1999]; microsome [Rodriguez 1992]
Source tissue in Spodoptera littoralis: pheromone gland [Rodriguez 1992, Abad 2003]
pH optimum in Spodoptera littoralis: 6.8-7.2 [Rodriguez 1992]
Temperature optimum in Spodoptera littoralis: 25 °C [Rodriguez 1992]; 25 °C (assay at) [Villorbina 2003]
Storage in Spodoptera littoralis: -80°C, stable for at least 1 h [Rodriguez 1992]
Cloning in Spodoptera littoralis: expression in yeast [Rodriguez 2004]; expressed as polyhistidine-tagged protein in elongase 1 and DELTA9 desaturase-deficient yeast cells [Serra 2006a]; expression in Saccharomyces cerevisiae DELTAelo1/DELTAole mutant strain, which is both elongase 1 and DELTA9 desaturase-deficient, using a Cu+2 inducible expression vector, the recombinant expression leads to producing large quantities of C11-monounsaturated fatty acids, mainly (Z)-11-hexadecenoic acid, (E,E)-10,12-tetradecadienoic acid, minor amounts of (E,Z)-10,12-hexadecadienoic acid, and very low amounts of (E,Z)-10,12-tetradecadienoic isomer [Serra 2006a]; expressed in yeast [Serra 2006b]
Names used in Spodoptera littoralis: DELTA11-myristoyl-CoA desaturase [Pinilla 1999]; DELTA11-palmitoyl-CoA-desaturase [Rodriguez 1992]; DELTA11 desaturase [Rodriguez 2004, Serra 2006a, Serra 2006b, Villorbina 2003]; Sls//E11 [Rodriguez 2004]; bifunctional DELTA11-desaturase [Serra 2006a]

Protein in Choristoneura rosaceana: Q8ISS3 [Hao 2002, Ding 2016]
Natural substrates and products in Choristoneura rosaceana: myristic acid + 2 ferrocytochrome b5 + O2 + 2 H+ -> (Z)-11-tetradecenoate + (E)-11-tetradecenoate + 2 ferricytochrome b5 + 2 H2O [Ding 2016]
Substrates and products in Choristoneura rosaceana: methyl myristate + reduced electron acceptor + O2 -> methyl (11E)-tetradec-11-enoate + methyl (11Z)-tetradec-11-enoate + acceptor + H2O (product: in the ratio 7:1) [Hao 2002]; structure-function analysis determing the stereochemistry of the product formation. Residue E258 in the cytosolic carboxyl terminus of the protein is critical for the Z activity of the Choristoneura rosaceana desaturase [Ding 2016]
Cofactors in Choristoneura rosaceana: cytochrome b5 [Ding 2016]
Function in Choristoneura rosaceana: evolution (the enzyme belongs to the fatty acid desaturase type 1 family) [Ding 2016]; the 258E/D residue contributes to the formation of the secondary coordination sphere of the dimetal unit, along with 129D, 133D and 228N, molecular docking study, overview. This residue might be influencing the shape of the reactive cavity and may play an important role in the catalytic property of this desaturase. Residue E258 in the cytosolic carboxyl terminus of the protein is critical for the steroechmistry of activity [Ding 2016]
Localisation in Choristoneura rosaceana: endoplasmic reticulum membrane (topological model of CroD11 desaturase spanning the endoplasmic reticulum membrane) [Ding 2016]
Source tissue in Choristoneura rosaceana: pheromone gland [Hao 2002]
Variants in Choristoneura rosaceana: 16del_E (site-directed mutagenesis, the product E/Z isomer ratio is 33:67) [Ding 2016]; A161G/T163M (site-directed mutagenesis, the product E/Z isomer ratio is 36:64) [Ding 2016]; A88S (site-directed mutagenesis, the product E/Z isomer ratio is 32:68) [Ding 2016]; E258D (site-directed mutagenesis, mutating the glutamic acid into aspartic acid transforms the Choristoneura rosaceana enzyme into a desaturase with Choristoneura parallela-like activity that produces an almost pure (E)-11-tetradecenoate product, the product E/Z isomer ratio is 86:14) [Ding 2016]; F252L (site-directed mutagenesis, the product E/Z isomer ratio is 33:67) [Ding 2016]; H116N/I118V (site-directed mutagenesis, the product E/Z isomer ratio is 42:58) [Ding 2016]; I103M (site-directed mutagenesis, the product E/Z isomer ratio is 36:64) [Ding 2016]; I174V (site-directed mutagenesis, the product E/Z isomer ratio is 35:65) [Ding 2016]; I65V (site-directed mutagenesis, the product E/Z isomer ratio is 35:65) [Ding 2016]; K286Q (site-directed mutagenesis, the product E/Z isomer ratio is 35:65) [Ding 2016]; K309N (site-directed mutagenesis, the product E/Z isomer ratio is 34:66) [Ding 2016]; L12M (site-directed mutagenesis, the product E/Z isomer ratio is 31:69) [Ding 2016]; L19W (site-directed mutagenesis, the product E/Z isomer ratio is 34:66) [Ding 2016]; L69I (site-directed mutagenesis, the product E/Z isomer ratio is 30:70) [Ding 2016]; M250I/T251A (site-directed mutagenesis, the product E/Z isomer ratio is 35:65) [Ding 2016]; N259S (site-directed mutagenesis, the product E/Z isomer ratio is 31:69) [Ding 2016]; Q33E (site-directed mutagenesis, inactive mutant) [Ding 2016]; S109A (site-directed mutagenesis, inactive mutant) [Ding 2016]; T95A (site-directed mutagenesis, the product E/Z isomer ratio is 35:65) [Ding 2016]; V321I (site-directed mutagenesis, the product E/Z isomer ratio is 35:65) [Ding 2016]; W45G (site-directed mutagenesis, the product E/Z isomer ratio is 31:69) [Ding 2016]
Cloning in Choristoneura rosaceana: recombinant enzyme expression in Saccharomyces cerevisiae double deficient ole1 elo1 strain [Ding 2016]
Names used in Choristoneura rosaceana: Cro-Z/E11 [Hao 2002]; DELTA11-desaturase [Hao 2002]; DELTA11-palmitoyl-coenzyme A desaturase [Hao 2002]; fatty acid DELTA11-desaturase [Hao 2002]; Z/E11-desaturase [Hao 2002]; acyl-CoA Z/E11 desaturase (UniProt) [Ding 2016]; CroDELTA11 desaturase [Ding 2016]; DELTA11 desaturase [Ding 2016]; cf. EC 1.14.19.24 [Ding 2016]

Protein in Ostrinia scapulalis: studied in [Fukuzawa 2006, Fujii 2015]; OscaCPTQ (Q2V0N6) [Sakai 2009]
Natural substrates and products in Ostrinia scapulalis: DELTA11-desaturase is involved in the biosynthesis of Z/E11-14:OAc [Sakai 2009]
Substrates and products in Ostrinia scapulalis: the enzyme produces a mixture of (E)-11- and (Z)-11-product [Fujii 2015]
Function in Ostrinia scapulalis: physiological function (acyl-CoA desaturases are key enzymes in the biosynthesis of species-specific mixtures of sex pheromone components) [Sakai 2009]
Source tissue in Ostrinia scapulalis: abdomen (terminal abdominal segments with pheromone gland of female adults, RT-PCR) [Fukuzawa 2006]; in intersegmental membrane, 8th - 9th, in-situ hybridization [Fukuzawa 2006]; not in head, thorax, abdomen exclusive of the terminal abdominal segments [Fukuzawa 2006]; pheromone gland [Fujii 2015]
Cloning in Ostrinia scapulalis: partial cDNAs are amplified and cloned into the vector pCold I DNA, recombinant proteins are produced by Escherichia coli BL21 cells and used as antigens to raise antibodies in mice [Sakai 2009]
Names used in Ostrinia scapulalis: DELTA11-desaturase [Sakai 2009, Fujii 2015]; OscZ/E11 protein [Sakai 2009]; cf. EC 1.14.19.24 [Fujii 2015]; Z/EDELTA11 [Fujii 2015]

Protein in Dendrolimus punctatus: studied in [Lienard 2010]
Natural substrates and products in Dendrolimus punctatus: additional information; comment, then products: heterologous expression in yeast shows that Dpu-D11-LPAE produces large amounts of DELTA11-monoenoic acids, in particular the Z11-16:Me and Z11-18:Me in a 1.5:1 ratio. When supplemented with the Z9-16:Me, yeast extracts of Dpu-D112-LPAE contained no 9,11-16:Me, but contain small amounts of E9,Z11-and E9,E11-16:Me when supplemented with E9-16:Me (not stated) [Lienard 2010]; additional information; comment, then products: heterologous expression in yeast shows that Dpu-DELTA11-APSQ produces a series of mono-unsaturated products. These monoenes are identified as DELTA8-12:Me, DELTA 8-14:Me and DELTA 8-16:Me. When supplemented with the Z9-16:acid, yeast cells transformed with Dpu-DELTA11-APSQ do not produce the DELTA8-unsaturated fatty acid methyl esters, but produce significant amount of di-unsaturated 9,11-C16 methylesters (not stated) [Lienard 2010]
Substrates and products in Dendrolimus punctatus: heterologous expression in yeast shows that Dpu-D11-LPAE produces large amounts of DELTA11-monoenoic acids, in particular the Z11-16:Me and Z11-18:Me in a 1.5:1 ratio. When supplemented with the Z9-16:Me, yeast extracts of Dpu-D112-LPAE contained no 9,11-16:Me, but contain small amounts of E9,Z11-and E9,E11-16:Me when supplemented with E9-16:Me; products: (not stated) [Lienard 2010]; heterologous expression in yeast shows that Dpu-DELTA11-APSQ produces a series of mono-unsaturated products. These monoenes are identified as DELTA8-12:Me, DELTA 8-14:Me and DELTA 8-16:Me. When supplemented with the Z9-16:acid, yeast cells transformed with Dpu-DELTA11-APSQ do not produce the DELTA8-unsaturated fatty acid methyl esters, but produce significant amount of di-unsaturated 9,11-C16 methylesters; products: (not stated) [Lienard 2010]
Function in Dendrolimus punctatus: metabolism functional expression of Dpu-DELTA11-APSQ cDNA belonging to the D11-subfamily, shows that is catalyses the formation of unsaturated fatty acyls that can be chain-shortened by beta-oxidation and subsequently reduced to the alcohol components [Lienard 2010]; metabolism functional expression of Dpu-DELTA11-LPAE cDNA belonging to the D11-subfamily, shows that is catalyses the formation of unsaturated fatty acyls that can be chain-shortened by beta-oxidation and subsequently reduced to the alcohol components [Lienard 2010]
Source tissue in Dendrolimus punctatus: fat body [Lienard 2010]; pheromone gland [Lienard 2010]
Cloning in Dendrolimus punctatus: heterologously expressed in Saccharomyces cerevisiae [Lienard 2010]
Names used in Dendrolimus punctatus: DELTA11-fatty-acid desaturase [Lienard 2010]; Dpu-DELTA11-APSQ [Lienard 2010]; Dpu-DELTA11-LPAE [Lienard 2010]

Protein in Mamestra brassicae: A9YRX6 [Koebloes 2015]
Function in Mamestra brassicae: physiological function (regulation of DELTA11-desaturase gene expression in the pheromone gland of Mamestra brassicae during pheromonogenesis. The pheromone blend is composed of (11Z)-hexadecenyl acetate (Z11-16Ac) and hexadecyl acetate (16Ac) in a 93:7 ratio, release of pheromone biosynthesis activating neuropeptide (PBAN) regulates the pheromone production in the pheromone gland. In the pheromone glands of virgin females the expression level increased continuously from eclosion to the end of the 1st day when it reaches a plateau without further significant fluctuation up to the 8th day. Pheromonogenesis is regulated via de novo fatty acid synthesis) [Koebloes 2015]
Source tissue in Mamestra brassicae: brain [Koebloes 2015]; fat body [Koebloes 2015]; larva [Koebloes 2015]; transcript levels of the DELTA11-desaturase in larvae, pupal PGs, fat body, brain and muscle tissues are below 0.1% of that in female pheromone glands, whereas expression in male genitalia is 2%, quantitative real-time PCR enzyme expression analysis, transcript expression profiling of DELTA11-desaturase in the pheromone gland, overview [Koebloes 2015]; muscle [Koebloes 2015]; pheromone gland (In the pheromone glands of virgin females the expression level increased continuously from eclosion to the end of the 1st day when it reaches a plateau without further significant fluctuation up to the 8th day. Characteristic daily rhythmicity in pheromone production with a maximum around 200 ng Z11-16Ac/PG) [Koebloes 2015]; pupa [Koebloes 2015]
Cloning in Mamestra brassicae: DNA and amino acid sequence determination and analysis, recombinant expression of the enzyme as fusion protein with beta-actin from Mamestra brassicae, UniProt ID B0LF73, quantitative real-time PCR enzyme expression analysis [Koebloes 2015]
Names used in Mamestra brassicae: DELTA11-desaturase [Koebloes 2015]; fatty acyl DELTA11-desaturase [Koebloes 2015]; MambrD11-desaturase [Koebloes 2015]

Protein in Manduca sexta: female [Svatos 1999]; d2 (Q4A181) (gene d2; gene d2) [Matouskova 2007]
Substrates and products in Manduca sexta: palmitic acid + reduced acceptor + O2 -> (Z)-hexadec-11-enoic acid + acceptor + 2 H2O (pro-(R) C(11)-H and pro-(R) C(12)-H stereospecificity) [Svatos 1999]; MsexAPTQ desaturase catalyses the production of Z11-hexadecenoate and (Z10,E12)- and (E10,E12)-hexadecadienoates via 1,4-desaturation of the Z11-16 substrate, in a stereospecific manner, GC-MS analysis of conjugated dienes formed by APTQ desaturase in recombinant Saccharomyces cerevisiae cells, overview; products: (not stated) [Matouskova 2007]
Source tissue in Manduca sexta: pheromone gland [Matouskova 2007]
Cloning in Manduca sexta: gene d2, DNA and amino acid sequence determination and analysis, phylogenetic analysis, functional expression of MsexAPTQ desaturase in Saccharomyces cerevisiae strain W303 [Matouskova 2007]
Names used in Manduca sexta: DELTA11-(Z)-desaturase [Svatos 1999]; APTQ desaturase [Matouskova 2007]; bifunctional Z-DELTA11-desaturase [Matouskova 2007]

Protein in Trichoplusia ni: D11DS (O44390) [Knipple 1998]; studied in [Serra 2006b]
Natural substrates and products in Trichoplusia ni: all unsaturated pheromone products are produced via a DELTA11 Z-desaturation mechanism [Knipple 1998]; stearoyl-CoA + reduced acceptor + O2 -> oleoyl-CoA + acceptor + 2 H2O [Knipple 1998]
Cloning in Trichoplusia ni: genetic trans-formation of a desaturase-deficient strain of the yeast Sac-charomyces cerevisiae with an expression plasmid encoding PDesat-Tn DELTA11Z results in complementation of the strain's fatty acid auxotrophy and the production of DELTA11 Z-unsaturated fatty acids [Knipple 1998]; expressed in yeast [Serra 2006b]
Names used in Trichoplusia ni: acyl-CoA DELTA11-desaturase [Knipple 1998]; PDesat-TnDELTA11 Z protein [Knipple 1998]; DELTA11 desaturase [Serra 2006b]

Protein in Ascotis selenaria: Asdesat1 (A9ZSZ6) [Fujii 2013]
Source tissue in Ascotis selenaria: pheromone gland [Fujii 2013]
Subunits in Ascotis selenaria: x * 40500, calculated from amino acid sequence [Fujii 2013]; x * 39000, His-tagged enzyme, SDS-PAGE [Fujii 2013]
Molecular weight in Ascotis selenaria: 39000 Da (x * 39000, His-tagged enzyme, SDS-PAGE) [Fujii 2013]; 40500 Da (x * 40500, calculated from amino acid sequence) [Fujii 2013]
Cloning in Ascotis selenaria: expressed in Sf9 insect cells [Fujii 2013]
Names used in Ascotis selenaria: DELTA11-desaturase [Fujii 2013]; desat1 [Fujii 2013]

Protein in Lampronia capitella: B6CBS5 [Lienard 2008]
Natural substrates and products in Lampronia capitella: catalyses key reactions leading to mono- and di-unsaturated fatty acyl-moities [Lienard 2008]
Function in Lampronia capitella: physiological function (acyl-CoA desaturases are key enzymes in the biosynthesis of species-specific mixtures of sex pheromone components for long-distance mate communication) [Lienard 2008]
Cloning in Lampronia capitella: into a copper-inducible pYEX vector to assess its desaturase activity and then transformed into a desaturase- and elongase-deficient mutant ole1 elo1 yeast strain [Lienard 2008]
Names used in Lampronia capitella: acyl-CoA desaturase [Lienard 2008]; DELTA11-desaturase [Lienard 2008]; Lca-KPVQ [Lienard 2008]

Protein in Ostrinia latipennis: studied in [Fujii 2011]
Substrates and products in Ostrinia latipennis: in the presence of tetradecanoic acid, only (E)-11-tetradecenoic acid is produced in Sf9 cells infected with recombinant baculoviruses expressing LATPG1. Sf9 cells infected with the control virus do not show DELTA11-desaturase activity [Fujii 2011]
Function in Ostrinia latipennis: physiological function (the absence of the Z isomer in the sex pheromone (E)-11-tetradecenol in Ostrinia latipennis is attributable to the strict product specificity of LATPG1) [Fujii 2011]
Molecular weight in Ostrinia latipennis: 37800 Da (calculated from cDNA) [Fujii 2011]
Cloning in Ostrinia latipennis: C-terminal His-tagged fusion protein expressed using recombinant baculoviruses [Fujii 2011]
Names used in Ostrinia latipennis: DELTA11-fatty-acid desaturase [Fujii 2011]; LATPG1 [Fujii 2011]

Protein in Ostrinia nubilalis: studied in [Fujii 2015]
Substrates and products in Ostrinia nubilalis: the enzyme produces a mixture of (E)-11- and (Z)-11-product [Fujii 2015]
Source tissue in Ostrinia nubilalis: pheromone gland [Fujii 2015]
Variants in Ostrinia nubilalis: a second non-functional ezi-inserted desaturase gene exists in Ostrinia nubilalis. The non-functionality of ezi-inserted desaturase genes may not be a direct consequence of the insertion of an ezi- or ezi-like element into the gene [Fujii 2015]
Names used in Ostrinia nubilalis: DELTA11-desaturase [Fujii 2015]; cf. EC 1.14.19.24 [Fujii 2015]; Z/EDELTA11 [Fujii 2015]

Protein in Thalassiosira pseudonana: desN (Q6RT18) [Tonon 2004]
Natural substrates and products in Thalassiosira pseudonana: palmitic acid + reduced acceptor + O2 -> hexadec-11-enoic acid + acceptor + 2 H2O (enzyme is not involved in production of polyunsaturated fatty acids) [Tonon 2004]
Substrates and products in Thalassiosira pseudonana: palmitic acid + reduced acceptor + O2 -> hexadec-11-enoic acid + acceptor + 2 H2O [Tonon 2004]
Names used in Thalassiosira pseudonana: DELTA11-desaturase [Tonon 2004]; TpDESN [Tonon 2004]

Protein in Thaumetopoea pityocampa: studied in [Abad 2004]
Substrates and products in Thaumetopoea pityocampa: palmitic acid + reduced acceptor + O2 -> (Z)-11-hexadecenoic acid + acceptor + 2 H2O [Abad 2004]
Source tissue in Thaumetopoea pityocampa: pheromone gland [Abad 2004]
Names used in Thaumetopoea pityocampa: DELTA11-desaturase [Abad 2004]; sphingolipid long chain base delta 8 desaturase [Abad 2004]

Protein in Ostrinia furnacalis: studied in [Sakai 2009]
Natural substrates and products in Ostrinia furnacalis: DELTA11-desaturase is involved in the biosynthesis of Z/E11-14:OAc [Sakai 2009]
Function in Ostrinia furnacalis: physiological function (acyl-CoA desaturases are key enzymes in the biosynthesis of species-specific mixtures of sex pheromone components) [Sakai 2009]
Names used in Ostrinia furnacalis: DELTA11-desaturase [Sakai 2009]; OfuZ/E11 protein [Sakai 2009]

Protein in Argyrotaenia velutinana: studied in [Liu 2002]
Substrates and products in Argyrotaenia velutinana: methyl myristate + reduced electron acceptor + O2 -> methyl (11E)-tetradec-11-enoate + methyl (11Z)-tetradec-11-enoate + acceptor + H2O [Liu 2002]; the enzyme produces a mixture of Z/E11-14:acids and exhibits no activity with C16 and C18 saturated fatty acid precursors [Liu 2002]
Source tissue in Argyrotaenia velutinana: pheromone gland (abdominal) [Liu 2002]

Protein in Bombyx mori: female [Svatos 1999]
Substrates and products in Bombyx mori: palmitic acid + reduced acceptor + O2 -> (Z)-hexadec-11-enoic acid + acceptor + 2 H2O (pro-(R) C(11)-H and pro-(R) C(12)-H stereospecificity) [Svatos 1999]
Names used in Bombyx mori: DELTA11-(Z)-desaturase [Svatos 1999]

Protein in Choristoneura fumiferana: studied in [Wolf 1987]
Substrates and products in Choristoneura fumiferana: several DELTA11-desaturase systems: one produces a large quantitiy of (Z)-11-hexadecenoic acid and another produces (E)_11-tetradecenoic acid [Wolf 1987]
Names used in Choristoneura fumiferana: DELTA11-desaturase (several DELTA11-desaturase systems: one produces a large quantitiy of (Z)-11-hexadecenoic acid and another produces (E)_11-tetradecenoic acid) [Wolf 1987]

References:
[Navarro 1997] Navarro, I.; Font, I.; Fabrias, G.; Camps, F. Stereospecificity of the (E)- and (Z)-11 myristoyl CoA desaturases in the Biosynthesis of Spodoptera littoralis sex pheromone (1997), J. Am. Chem. Soc., 119, 11335-11336.
[Pinilla 1999] Pinilla, A.; Camps, F.; Fabrias, G. Cryptoregiochemistry of the delta11-myristoyl-CoA desaturase involved in the biosynthesis of Spodoptera littoralis sex pheromone (1999), Biochemistry, 38, 15272-15277.
[Tonon 2004] Tonon, T.; Harvey, D.; Qing, R.; Li, Y.; Larson, T.R.; Graham, I.A. Identification of a fatty acid Delta11-desaturase from the microalga Thalassiosira pseudonana (2004), FEBS Lett., 563, 28-34.
[Rodriguez 1992] Rodriguez, F.; Hallahan, D.L.; Pickett, J.A.; Camps, F. Characterization of the DELTA11-palmitoyl-CoA-desaturase from Spodoptera littoralis (Lepidoptera:Noctuidae) (1992), Insect Biochem. Mol. Biol., 22, 143-148.
[Svatos 1999] Svatos, A.; Kalinova, B.; Boland, W. Stereochemistry of lepidopteran sex pheromone biosynthesis: a comparison of fatty acid-CoA DELTA11-(Z)-desaturases in Bombyx mori and Manduca sexta female moths (1999), Insect Biochem. Mol. Biol., 29, 225-232.
[Liu 2002] Liu, W.; Jiao, H.; O'Connor, M.; Roelofs, W.L. Moth desaturase characterized that produces both Z and E isomers of DELTA11-tetradecenoic acids (2002), Insect Biochem. Mol. Biol., 32, 1489-1495.
[Rodriguez 2004] Rodriguez, S.; Hao, G.; Liu, W.; Pina, B.; Rooney, A.P.; Camps, F.; Roelofs, W.L.; Fabrias, G. Expression and evolution of DELTA9 and DELTA11 desaturase genes in the moth Spodoptera littoralis (2004), Insect Biochem. Mol. Biol., 34, 1315-1328.
[Wolf 1987] Wolf, W.A.; Roelofs, W.L. Reinvestigation confirms action of DELTA11-desaturases in spruce budworm moth sex pheromone biosynthesis (1987), J. Chem. Ecol., 13, 1019-1027.
[Hao 2002] Hao, G.; O'Connor, M.; Liu, W.; Roelofs, W.L. Characterization of Z/E11- and Z9-desaturases from the obliquebanded leafroller moth, Choristoneura rosaceana (2002), J. Insect Sci., 2, 26.
[Abad 2004] Abad, J.L.; Villorbina, G.; Fabrias, G.; Camps, F. Synthesis and use of stereospecifically deuterated analogues of palmitic acid to investigate the stereochemical course of the DELTA11 desaturase of the processionary moth (2004), J. Org. Chem., 69, 7108-7113.
[Abad 2003] Abad, J.L.; Villorbina, G.; Fabrias, G.; Camps, F. Synthesis of fluorinated analogs of myristic acid as potential inhibitors of Egyptian armyworm (Spodoptera littoralis) DELA11 desaturase (2003), Lipids, 38, 865-871.
[Knipple 1998] Knipple, D.C.; Rosenfield, C.L.; Miller, S.J.; Liu, W.; Tang, J.; Ma, P.W.; Roelofs, W.L. Cloning and functional expression of a cDNA encoding a pheromone gland-specific acyl-CoA DELTA11-desaturase of the cabbage looper moth,Trichoplusia ni (1998), Proc. Natl. Acad. Sci. USA, 95, 15287-15292.
[Serra 2006a] Serra, M.; Pina, B.; Bujons, J.; Camps, F.; Fabrias, G. Biosynthesis of 10,12-dienoic fatty acids by a bifunctional DELTA11 desaturase in Spodoptera littoralis (2006), Insect Biochem. Mol. Biol., 36, 634-641.
[Serra 2006b] Serra, M.; Gauthier, L.T.; Fabrias, G.; Buist, P.H. DELTA11 desaturases of Trichoplusia ni and Spodoptera littoralis exhibit dual catalytic behaviour (2006), Insect Biochem. Mol. Biol., 36, 822-825.
[Fukuzawa 2006] Fukuzawa, M.; Fu, X.; Tatsuki, S.; Ishikawa, Y. cDNA cloning and in situ hybridization of DELTA11-desaturase, a key enzyme of pheromone biosynthesis in Ostrinia scapulalis (Lepidoptera: Crambidae) (2006), J. Insect Physiol., 52, 430-435.
[Matouskova 2007] Matouskova, P.; Pichova, I.; Svatos, A. Functional characterization of a desaturase from the tobacco hornworm moth (Manduca sexta) with bifunctional Z11- and 10,12-desaturase activity (2007), Insect Biochem. Mol. Biol., 37, 601-610.
[Villorbina 2003] Villorbina, G.; Roura, L.; Camps, F.; Joglar, J.; Fabrias, G. Enzymatic desaturation of fatty acids: DELTA11 desaturase activity on cyclopropane acid probes (2003), J. Org. Chem., 68, 2820-2829.
[Lienard 2008] Lienard, M.A.; Strandh, M.; Hedenstroem, E.; Johansson, T.; Loefstedt, C. Key biosynthetic gene subfamily recruited for pheromone production prior to the extensive radiation of Lepidoptera (2008), BMC Evol. Biol., 8, 270.
[Sakai 2009] Sakai, R.; Fukuzawa, M.; Nakano, R.; Tatsuki, S.; Ishikawa, Y. Alternative suppression of transcription from two desaturase genes is the key for species-specific sex pheromone biosynthesis in two Ostrinia moths (2009), Insect Biochem. Mol. Biol., 39, 62-67.
[Lienard 2010] Lienard, M.A.; Lassance, J.M.; Wang, H.L.; Zhao, C.H.; Piskur, J.; Johansson, T.; Loefstedt, C. Elucidation of the sex-pheromone biosynthesis producing 5,7-dodecadienes in Dendrolimus punctatus (Lepidoptera: Lasiocampidae) reveals DELTA 11- and DELTA 9-desaturases with unusual catalytic properties (2010), Insect Biochem. Mol. Biol., 40, 440-452.
[Fujii 2011] Fujii, T.; Ito, K.; Tatematsu, M.; Shimada, T.; Katsuma, S.; Ishikawa, Y. Sex pheromone desaturase functioning in a primitive Ostrinia moth is cryptically conserved in congeners genomes (2011), Proc. Natl. Acad. Sci. USA, 108, 7102-7106.
[Fujii 2013] Fujii, T.; Suzuki, M.G.; Katsuma, S.; Ito, K.; Rong, Y.; Matsumoto, S.; Ando, T.; Ishikawa, Y. Discovery of a disused desaturase gene from the pheromone gland of the moth Ascotis selenaria, which secretes an epoxyalkenyl sex pheromone (2013), Biochem. Biophys. Res. Commun., 441, 849-855.
[Koebloes 2015] Koebloes, G.; Danko, T.; Sipos, K.; Geiger, A.; Szlanka, T.; Fodor, J.; Fonagy, A. The regulation of DELTA11-desaturase gene expression in the pheromone gland of Mamestra brassicae (Lepidoptera, Noctuidae) during pheromonogenesis (2015), Gen. Comp. Endocrinol., 221, 217-227 .
[Fujii 2015] Fujii, T.; Yasukochi, Y.; Rong, Y.; Matsuo, T.; Ishikawa, Y. Multiple DELTA11-desaturase genes selectively used for sex pheromone biosynthesis are conserved in Ostrinia moth genomes (2015), Insect Biochem. Mol. Biol., 61, 62-68 .
[Ding 2016] Ding, B.J.; Carraher, C.; Loefstedt, C. Sequence variation determining stereochemistry of a DELTA11 desaturase active in moth sex pheromone biosynthesis (2016), Insect Biochem. Mol. Biol., 74, 68-75 .